N(7)-methylguanine-tRNA biosynthesis in Arthrobacter sp. (strain FB24)

Class: tRNA modification

Member: tRNA (guanine-N(7)-)-methyltransferase, gene trmB (Arth_3782), UniProt A0K1I7, EC 2.1.1.33
  guanosine(46) in tRNA + S-adenosyl-L-methionine = N(7)-methylguanosine(46) in tRNA + S-adenosyl-L-homocysteine [RHEA:42708]
  Function: Catalyzes the formation of N(7)-methylguanine at position 46 (m7G46) in tRNA.
  Evidence for the pathway: by sequence model
